Enzyme: uracil-5-carboxylate decarboxylase
EC 4.1.1.66
Class: Lyases > Carbon-carbon lyases > Carboxy-lyases
Systematic name: uracil-5-carboxylate carboxy-lyase (uracil-forming)
Also called: uracil-5-carboxylic acid decarboxylase; uracil-5-carboxylate carboxy-lyase

Reaction
  uracil 5-carboxylate = uracil + CO2

Reactions in KEGG
  Uracil 5-carboxylate <=> Uracil + CO2 (R00973)

Substrates
  uracil 5-carboxylate

Products
  uracil; CO2

History
  EC 4.1.1.66 created 1976

References
  Palmatier RD et al. The enzymatic conversion of uracil 5-carboxylic acid to uracil and carbon dioxide. J Biol Chem 245:6706-10 (1970) PMID:5482775
